Pathway figure: Chitin signaling pathway vs
Paper: Chitin signaling and plant disease resistance. Jinrong Wan, et al. Plant Signal Behav. 2008 Oct;3(10):831-833. PMC2634388, F1
Text mining of the figure suggests these Homo sapiens genes: MAPK13, MAPK12, TUFM, MAP2K4, MAPK14, MAPK8, MAP3K1, MAP2K6, MAPK10, MAPK9, MAP2K7, MAP2K5, MAPK3, MAPK1, MAP2K3, MAPK11

Caption: Chitin signaling pathway vs. flagellin-and EF-Tu-mediated pathways. Increasing evidence suggests these pathways share a common, downstream pathway to mediate plant innate immunity against different pathogens, although the initial stages are different, as partially reflected by different receptors. Blue circle: LysM motif, Yellow column: leucine-rich repeats; Red oval: kinase domain.
